Ortholog: hairy and enhancer of split, invertebrate
KEGG ortholog K09090
Symbol: HESN

[Functional classification]
- KEGG Orthology (KO) > Brite Hierarchies > Protein families: genetic information processing > Transcription factors
- KEGG Orthology (KO) > Brite Hierarchies > Protein families: genetic information processing > Messenger RNA biogenesis
- Transcription factors > Eukaryotic type > Basic helix-loop-helix (bHLH) > Hairy, Hairy/E(SPL)
- Messenger RNA biogenesis > Eukaryotic type > mRNA surveillance and transport factors > Factors involved in mRNA localization > Factors that have mRNA localization signals

[Genes in model organisms]
- Drosophila melanogaster (fruit fly): E(spl)mbeta-HLH, E(spl)m5-HLH, hry, E(spl)mdelta-HLH, E(spl)mgamma-HLH, E(spl)m3-HLH, E(spl)m7-HLH, E(spl)m8-HLH, dpn

[References]
- Knust E et al. Seven genes of the Enhancer of split complex of Drosophila melanogaster encode helix-loop-helix proteins. Genetics 132:505-18 (1992) PMID:1427040
